Organism: Pseudomonas aeruginosa PAO1
Location: Cytoplasm
General function: Cell wall/membrane/envelope biogenesis
Specific function: Specifically methylates the N4 position of cytidine in position 1402 (C1402) of 16S rRNA. In vitro, active on the assembled 30S subunit, but not naked 16S rRNA or 70S ribosomes

Protein: Ribosomal RNA small subunit methyltransferase H (rsmH, PA4420)